Organism: Homo sapiens

Regulation collected from pathway and interaction resources:
- FOXP3 (Forkhead box protein P3) regulates transcription of [this gene product] [HTRIdb; PMID 20554955]

Intercellular roles and location: intracellular, plasma membrane, transmembrane, transmembrane predicted

Target: GRAMD2A
Identifier: Q8IUY3
Protein name: GRAM domain-containing protein 2A